# AHSA1 (activator of HSP90 ATPase activity 1)

Organism: Homo sapiens
Source: PhosphoSitePlus regulatory sites

Modified sites with a known effect (1):
- Y223 phosphorylation: LTSPEELyRVFTTQE | domain AHSA1 | function: protein degradation; molecular association, regulation; ubiquitination | protein binding: HSP90A (induced) | note: displaces Tsc1 from Hsp90; increases chaperone activity and reduces expression of CFTR | PMID 26235616; 29127155

Protein type: Chaperone
UniProt: O95433
